Organism: Salinispora tropica (strain ATCC BAA-916 / DSM 44818 / JCM 13857 / NBRC 105044 / CNB-440)

Sub-pathway: 5-amino-1-(5-phospho-D-ribosyl)imidazole-4-carboxamide from 5-amino-1-(5-phospho-D-ribosyl)imidazole-4-carboxylate
Step 1 of 2: Phosphoribosylaminoimidazole-succinocarboxamide synthase, gene purC (Strop_3726), UniProt A4XB58, EC 6.3.2.6
  5-amino-1-(5-phospho-D-ribosyl)imidazole-4-carboxylate + L-aspartate + ATP = (2S)-2-[5-amino-1-(5-phospho-beta-D-ribosyl)imidazole-4-carboxamido]succinate + ADP + phosphate + 2 H(+) [RHEA:22628]
  Evidence for the pathway: by sequence model

Pathway: IMP biosynthesis via de novo pathway (purine metabolism) in Salinispora tropica (strain ATCC BAA-916 / DSM 44818 / JCM 13857 / NBRC 105044 / CNB-440).
